EC 3.2.1.52: beta-N-acetylhexosaminidase (BRENDA) (part 3 of 23)
Reaction: hydrolysis of terminal non-reducing N-acetyl-D-hexosamine residues in N-acetyl-beta-D-hexosaminides

Natural substrates and products (continued):
- N-acetyl-beta-D-hexosaminides + H2O -> N-acetyl-D-hexosamines; Mycolicibacterium phlei, Mycobacterium tuberculosis variant microti, Mycobacterium leprae, Armadillo officinalis, Citrullus lanatus, Tremella fuciformis, Rattus norvegicus, Bos taurus, Patella vulgata, Trametes cinnabarina, Cupiennius salei, Triticum aestivum, Glycine max, Homo sapiens, Mugil cephalus, Pisum sativum, Mucor fragilis, Prunus serotina, Penicillium oxalicum, Gallus gallus, Halocynthia roretzi, Styela plicata, Oryctolagus cuniculus, Acremonium persicinum, Acremonium persicinum P-10, Helicella ericetorum, Trigonella foenum-graecum, Tritrichomonas suis, Canavalia ensiformis, Rhipicephalus microplus, Trichoderma harzianum, Streptomyces sp., Vibrio furnissii, Sus scrofa, Brassica oleracea, Bipolaris sorokiniana, Mizuhopecten yessoensis, Turbo cornutus, Geobacillus stearothermophilus, Penaeus japonicus, Lupinus luteus, Streptomyces sp. L-13, Bombyx mori, Phycomyces blakesleeanus, Phycomyces blakesleeanus NRRL1555(-), Turbatrix aceti, Octopus vulgaris, Conidiobolus lamprauges, Aspergillus niger, Limulus polyphemus, Escherichia coli, Dictyostelium discoideum, Bacillus sp. (in: Bacteria), Sclerotinia fructigena, Hordeum vulgare, Candida albicans, Ovis aries [Wheeler 1982, Nakagawa 1988, Sone 1978, Izumi 1983, Frohwein 1967, Bannister 1973, Ohtakara 1988, Mommsen 1980, Barber 1989, Gers-Barlag 1988, Kinoshita 1988, DeGaspari 1988, Harley 1987, Yamamoto 1986, Dewji 1986, Poulton 1985, Yamamoto 1985, Ogawa 1983, Uda 1983, Kress 1982, Shigeta 1982, Ohtakara 1981, Farooqui 1980, Potier 1979, Eriquez 1979]
- N-acetyl-beta-D-hexosaminides + H2O -> N-acetyl-D-hexosamines; further papers [Mian 1979, Calvo 1978, Sarber 1978, Bouquelet 1978, Bouquelet 1976, Edwards 1975, Pokorny 1975, Dawson 1973, Li 1970, Perez 1999a, Del Pino 1999, Koga 1991, Mark 1998, Keyhani 1996, Garcia-Alonso 1990, Chang 1998, Hall 1992, Ribeiro 1991, Prence 1996, Perez 1999b, Geimba 1998, Church 1992, Miller 1993, Sakai 1993, Sakai 1994]
- N-acetyl-beta-D-hexosaminides + H2O -> N-acetyl-D-hexosamines; further papers [Koga 1996, Pocsi 1990a, Pocsi 1990b, Den Tandt 1991, Prence 1993, Mahuran 1990, Iwamoto 1987, Koga 1987, Koga 1986, Cohen 1986, Kitchen 1985, Bedi 1984, Devery 1984, Ceccarini 1983, Ishikawa 1983, Jones 1980, Khar 1977, Jain 1977, Kimura 1976, Yem 1976, Dimond 1974, Phizackerley 1974, Verpoorte 1974, Berkeley 1973, Ortiz 1972]
- N-acetyl-beta-D-hexosaminides + H2O -> N-acetyl-D-hexosamines; further papers [Reyes 1973, Verpoorte 1972, Stirling 1972, Mitchell 1976, Trimble 1982, Jenkinson 1987, Woollen 1961]

Substrates and products:
- GM2 gangliosidosis results from a deficiency of beta-N-acetylhexosaminidase; Felis catus [Bradbury 2009]
- HEXO1 is capable of removing terminal GlcNAc residues from the alpha1,3- and alpha1,6-mannosyl branches of biantennary N-glycans without any strict branch preference with N-glycan substrates. HEXO1 displayed a much higher specific activity than HEXO2 and HEXO3; Arabidopsis thaliana [Strasser 2007]
- active site and substrate binding structure, and substrate recognition, involving residues Trp352, Trp370, Trp441, Arg170, Asp321, Glu322, Tyl395, Asp397 and Glu443, overview; Paenibacillus sp. TS12 [Sumida 2009]
- at the beginning of lactation, HEX A activity, which releases hexosamines from acidic oligosaccharides, dominates. Later, HEX B releases hexosamines from neutral oligosaccharides; Homo sapiens [Dudzik 2008]
- beta-D-glucopyranose lacking a glycon is a poor substrate for transglycosylation; Aspergillus oryzae [Ogata 2006]
- does not hydrolyze 4-nitrophenyl-beta-glucoside nor 4-nitrophenyl-beta-galactoside; Aeromonas hydrophila, Aeromonas hydrophila SUWA-9 [Lan 2008]
- evidence for substrate-assisted catalysis and the formation of a covalent, cyclic intermediate; Streptomyces plicatus [Mark 2001]
- exo-type substrate preference; Cydia pomonella granulovirus [Daimon 2007]
- exochitinase is not active with colloidal chitin, powder chitin and lactic acid-treated crab shell; Aspergillus sp. [Rattanakit 2007]
- growth inhibition of Saccharomyces cerevisiae by the plasmid-encoded trimeric (alphabetagamma) zymocin toxin from Kluyveromyces lactis, depends on a multistep response pathway in budding yeast. Following early processes that mediate cell-surface contact by the chitinase alpha-subunit of zymocin, later steps enable import of the gamma-toxin tRNase subunit and cleavage of target tRNAs that carry modified U34; Kluyveromyces lactis [Jablonowski 2007]
- it can not hydrolyze the complex N-glycan substrate (GlcNAcbeta-1,2Manalpha-1,6)(GlcNAcbeta-1,2Manalpha-1,3)Manbeta-1,4GlcNAcbeta-1,4GlcNAc-PA as well as the long polymer chitin; Ostrinia furnacalis [Yang 2008]
- no activity with 4-nitrophenyl beta-D-glucosaminide and 4-nitrophenyl beta-D-galactosaminide; Bacillus sp. CH11 [Kurakake 2018]
- no activity with 4-nitrophenyl beta-D-glucose, 4-nitrophenyl beta-D-galactose, 4-nitrophenyl alpha-D-glucose, 4-nitrophenyl alpha-D-galactose, 4-nitrophenyl N-acetyl-alpha-D-glucosaminide, and 4-nitrophenyl alpha-D-fucose; Akkermansia muciniphila, Akkermansia muciniphila DSM 22959 [Wang 2018]
- no activity with cellobiose and chitobiose. No transglycosylation with 1,3-butanediol, 2,3-butanediol and 1,2,4-butanetriol; Serratia marcescens, Serratia marcescens Ys-1 [Kurakake 2003]
- no activity with chitin azure; Palythoa caribaeorum [Souza 2008]
- no activity with oligo-sugar I, oligo-sugar II and ovalbumin; Zea mays [Oikawa 2003]
- no detectable activity against 4-methylumbelliferyl-GlcNAc, exo-type substrate preference; Bombyx mori, Bombyx mori nucleopolyhedrovirus [Daimon 2006]
- no hydrolysis of chitin, chitosan, p-nitrophenyl-beta-glucopyranoside or p-nitrophenyl-beta-galactopyranoside; Oryza sativa [Jin 2002]
- no or very weak activity with 4-nitrophenyl-alpha-L-arabinofuranoside, 4-nitrophenyl-alpha-L-arabinopyranoside, 4-nitrophenyl-beta-D-xylopyranoside, 4-nitrophenyl-beta-D-glucopyranoside, or 4-nitrophenyl-beta-D-galactopyranoside; Medicago truncatula [Wang 2023]
- p-nitrophenyl-beta-GalNAc or p-nitrophenyl-alpha-GlcNAc are no substrates. The cloned enzyme cleaves GlcNAc, but not GalNAc, from glycopeptides; Bos taurus [Gao 2001]
- poor substrate: 4-nitrophenyl 2-trifluoroacetamido-2-deoxy-beta-D-glucopyranoside; Penicillium oxalicum, Penicillium oxalicum CCF 3438 [Ryslava 2011]
- substrate specificity analysis, no significant activity with 4-nitrophenyl beta-D-glucopyranoside, 4-nitrophenyl beta-D-galactopyranoside, 4-nitrophenyl beta-D-arabinopyranoside, 4-nitrophenyl beta-D-xylopyranoside, 4-nitrophenyl 6-O-sulfo-N-acetyl-beta-D-glucosaminide, 2-acetamido-2-deoxy-beta-D-glucopyranosylazide, 2-acetamido-2-deoxy-beta-D-glucopyranourate, colloidal chitin, and chitosan; Lactococcus lactis, Lactococcus lactis IL1403 [Nguyen 2012]
- the 4-hydroxy moiety at the substrate pyranose ring is not essential for substrate binding to the enzyme active site. No substrate: 4-nitrophenyl 2-acetamido-2,4-dideoxy-alpha-L-threo-hex-4-enodialdo-1,5-pyranoside, 4-nitrophenyl 2-acetamido-2,4-dideoxy-alpha-L-threo-hex-4-enopyranoside; Penicillium oxalicum, Talaromyces flavus, Penicillium oxalicum CCF 1959, Talaromyces flavus CCF 2573 [Slamova 2010]
- the disulfide bonds and the carbamidine groups of arginine residues are not essential for the enzyme activity, but modifcation of the indole group of tryptophan by N-bromosuccinimide completely inactivates the enzyme. The carboxyl groups of acidic amino acids, imidazole group of histidine residues, amino groups of lysine residues, and indole groups of tryotophans are essential for the cativity of the enzyme, overview; Penaeus vannamei [Xie 2009b]
- the enzyme catalyzes the cleavage of N-acetylglucosamine polymers; Scylla serrata [Xie 2009a]
- the enzyme shows exo-activity with chitin oligosaccharides from the non-reducing ends, no activity with 4-nitrophenyl-beta-D-galactose and 4-nitrophenyl N-acetyl-beta-D-galactosamine, or highly polymerized chitin; Thermotoga neapolitana, Thermotoga maritima MSB8, Thermotoga neapolitana KCCM 41025 [Choi 2009]
- the enzymes catalyze the hydrolysis of beta1,4-linked N-acetylgalactosamine and beta1,6-linked N-acetylglucosamine from glycan standards, as well as beta1,2-linked N-acetylglucosamine units from the non-reducing end of N-glycans; Akkermansia muciniphila, Akkermansia muciniphila DSM 22959 [Wang 2018]
- transglycosylation to 1-propanol, 2-propanol, n-butanol, sorbitol, mannitol, L-arabinose, D-xylose, D-glucose, D-galactose, D-mannose, D-fructose, palatinose, trehalose, maltose, sucrose, lactose, raffinose, hesperidin, p-coumaric acid, o-coumaric acid, 3,4-dihydroxycinnamic acid, hydroxycinnamic acid, ferulic acid, gallic acid, quercetin is not observed; Bacillus sp. CH11 [Kurakake 2018]
- when beta-D-glucopyranosides with methyl (CH3), allyl (CH2CH=CH2), and phenyl (C6H5) groups at the reducing end are used as the acceptors, this enzyme transferrs the 6-O-sulfo-GlcNAc moiety in the donor to the location of O-4 in these glycosyl acceptors with a high regioselectivity, producing the corresponding 6-O-sulfo-N-acetylglucosaminyl beta-D-glucopyranosides. beta-D-Glucopyranose lacking aglycon is a poor substrate for transglycosylation; Aspergillus oryzae [Ogata 2006]
- (25R)-3beta-hydroxycholest-5-en-27-oate + H2O -> ?; Cellulomonas fimi [Mayer 2006]
- (GlcNAc)2Man + H2O -> ?; Streptomyces sp. [Trimble 1982]
- (N-acetyl-beta-D-glucosamine)2 + H2O -> 2 N-acetyl-beta-D-glucosamine; Geobacillus stearothermophilus, Penaeus japonicus, Bombyx mori [Sakai 1994, Koga 1996, Koga 1987, Koga 1986]
- (N-acetyl-beta-D-glucosamine)3 + H2O -> (N-acetyl-beta-D-glucosamine)2 + N-acetyl-beta-D-glucosamine; Geobacillus stearothermophilus, Penaeus japonicus, Bombyx mori, Streptomyces sp. [Sakai 1994, Koga 1996, Koga 1987, Koga 1986, Trimble 1982]
- (N-acetyl-beta-D-glucosamine)4 + H2O -> (N-acetyl-beta-D-glucosamine)3 + N-acetyl-beta-D-glucosamine; Penaeus japonicus, Bombyx mori [Koga 1996, Koga 1987, Koga 1986]
- (N-acetyl-beta-D-glucosamine)5 + H2O -> (N-acetyl-beta-D-glucosamine)4 + N-acetyl-beta-D-glucosamine; Penaeus japonicus, Bombyx mori [Koga 1996, Koga 1987, Koga 1986]
- (N-acetyl-beta-D-glucosamine)6 + H2O -> (N-acetyl-beta-D-glucosamine)5 + N-acetyl-beta-D-glucosamine; Penaeus japonicus, Bombyx mori [Koga 1996, Koga 1987, Koga 1986]
- 2,4-dinitrophenyl-N-acetyl-beta-D-glucosaminide + H2O -> 2,4-dinitrophenol + N-acetyl-beta-D-glucosaminide; Aspergillus niger [Jones 1980]
- 2-nitrophenyl beta-D-galactopyranoside + H2O -> beta-D-galactose + 2-nitrophenol; Saccharolobus solfataricus [Ferrara 2014]
- 2-nitrophenyl beta-D-glucopyranoside + H2O -> beta-D-glucose + 2-nitrophenol; Saccharolobus solfataricus [Ferrara 2014]
- 3,3-dichlorophenylsulfonphthaleinyl-N-acetyl-beta-D-glucosaminide + H2O -> ?; Homo sapiens [Perez 1999a, Perez 1999b]
- 3-fluoro-4-nitrophenyl N-acetyl-beta-D-galactosaminide + H2O -> 3-fluoro-4-nitrophenol + N-acetyl-beta-D-galactosamine; Homo sapiens [Alteen 2016]
- 3-fluoro-4-nitrophenyl N-acetyl-beta-D-glucosaminide + H2O -> 3-fluoro-4-nitrophenol + N-acetyl-beta-D-glucosamine; Homo sapiens [Alteen 2016]
- 4-methylcoumar-7-yl-beta-N-acetyl-D-glucosamine + H2O -> ?; Homo sapiens [Macauley 2005]
- 4-methylcoumar-7-yl-beta-N-fluoroacetyl-D-glucosamine + H2O -> ?; Homo sapiens [Macauley 2005]
- 4-methylumbelliferyl 2-acetamido-2-deoxy-beta-D-glucopyranoside 6-sulfate + H2O -> 4-methylumbelliferone + 2-acetamido-2-deoxy-beta-D-glucopyranoside 6-sulfate; Homo sapiens [Tropak 2015]
- 4-methylumbelliferyl beta-D-glucopyranoside + H2O -> beta-D-glucose + 4-methylumbelliferone; Saccharolobus solfataricus [Ferrara 2014]
- 4-methylumbelliferyl beta-D-glucosaminide + H2O -> 4-methylumbelliferone + D-glucosamine; Sus scrofa, Felis catus [Devery 1984, Bradbury 2009]
- 4-methylumbelliferyl beta-N-acetylgalactosaminide + H2O -> 4-methylumbelliferone + beta-N-acetylgalactosamine; Rattus norvegicus, Homo sapiens [Izumi 1983, Potier 1979]
- 4-methylumbelliferyl beta-N-acetylglucosamine + H2O -> ?; Homo sapiens [Tropak 2007b]
- 4-methylumbelliferyl beta-N-acetylglucosaminide + H2O -> 4-methylumbelliferone + beta-N-acetylglucosamine; Streptomyces sp. [Mark 1998]
- 4-methylumbelliferyl N,N',N''-triacetyl-beta-D-chitotrioside + 3 H2O -> 4-methylumbelliferone + 3 N-acetylglucosamine; Coccidioides posadasii, Coccidioides posadasii Silveira [Lunetta 2010]
- 4-methylumbelliferyl N,N'-diacetyl-beta-D-chitobioside + 2 H2O -> 4-methylumbelliferone + 2 N-acetylgalactosamine; Coccidioides posadasii, Coccidioides posadasii Silveira [Lunetta 2010]
- 4-methylumbelliferyl N-acetyl-beta-D-galactosamine + H2O -> 4-methylumbelliferone + N-acetylgalactosamine; Coccidioides posadasii, Coccidioides posadasii Silveira [Lunetta 2010]

References:
[Wheeler 1982] Wheeler, P.R.; Bharadwaj, V.P.; Gregory, D. N-Acetyl-beta-glucosaminidase, beta-glucuronidase and acid phosphatase in Mycobacterium leprae (1982), J. Gen. Microbiol., 128, 1063-1071.
[Nakagawa 1988] Nakagawa, H.; Enomoto, N.; Asakawa, M.; Uda, Y. Purification and characterization of alpha-mannosidase and beta-N-acetylhexosaminidase from watermelon fruit (1988), Agric. Biol. Chem., 52, 2223-2230.
[Sone 1978] Sone, Y.; Misaki, A. Purification and characterization of beta-D-mannosidase and beta-N-acetyl-D-hexosaminidase of Tremella fuciformis (1978), J. Biochem., 83, 1135-1144.
[Izumi 1983] Izumi, T.; Suzuki, K. Neutral beta-N-acetylhexosaminidases of rat brain. Purification and enzymatic and immunological characterization (1983), J. Biol. Chem., 258, 6991-6999.
[Frohwein 1967] Frohwein, Y.Z.; Gatt, S. Isolation of beta-N-acetylhexosaminidase, beta-N-acetylglucosaminidase, and beta-N-acetylgalactosaminidase from calf brain (1967), Biochemistry, 6, 2775-2782.
[Bannister 1973] Bannister, J.V.; Phizackerley, P.J.R. Purification of an N-acetylglucosaminidase from the limpet Patella vulgata L. (1973), FEBS Lett., 29, 313-317.
[Ohtakara 1988] Ohtakara, A. Chitinase and beta-N-acetylhexosaminidase from Pycnoporus cinnabarinus (1988), Methods Enzymol., 161, 462-470.
[Mommsen 1980] Mommsen, T.P. Chitinase and beta-N-acetylglucosaminidase from the digestive fluid of the spider, Cupiennius salei (1980), Biochim. Biophys. Acta, 612, 361-372.
[Barber 1989] Barber, M.S.; Ride, J.P. Purification and properties of a wheat leaf N-acetyl-beta-D-hexosaminidase (1989), Plant Sci., 60, 163-172.
[Gers-Barlag 1988] Gers-Barlag, H.; Bartz, I.; Ruediger, H. beta-N-Acetylhexosaminidase from soybean (1988), Phytochemistry, 27, 3739-3741.
[Kinoshita 1988] Kinoshita, K.; Taniguchi, N.; Makita, A.; Narita, M.; Oikawa, K. Purification and characterization of beta-N-acetylhexosaminidase I from human placenta (1988), J. Biochem., 104, 827-831.
[DeGaspari 1988] DeGaspari, R.; Li, S.C.; Li, Y.T. A GM2-specific beta-hexosaminidase from the roe of striped mullet (Mugil cephalus) (1988), J. Biol. Chem., 263, 1325-1328.
[Harley 1987] Harley, S.M.; Beevers, L. Isozymes of beta-N-acetylhexosaminidase from pea seeds (Pisum sativum L.) (1987), Plant Physiol., 85, 1118-1122.
[Yamamoto 1986] Yamamoto, K.; Tsuji, Y.; Matsushita, S.; Kumagai, H.; Tochikura, T. Purification and properties of beta-N-acetylhexosaminidase from Mucor fragilis grown in bovine blood (1986), Appl. Environ. Microbiol., 51, 1019-1023.
[Dewji 1986] Dewji, N.N.; De-Keyser, D.R.; Stirling, J.L. Purification and characterization of beta-N-acetylhexosaminidase I2 from human liver (1986), Biochem. J., 234, 157-162.
[Poulton 1985] Poulton, J.E.; Thomas, M.A.; Ottwell, K.K.; McCormick, S.J. Partial purification and characterization of a beta-N-acetylhexosaminidase from black cherry (Prunus serotina Ehrh.) seeds (1985), Plant Sci., 42, 107-114.
[Yamamoto 1985] Yamamoto, K.; Lee, K.M.; Kumagai, H.; Tochikura, T. Purification and characterization of beta-N-acetylhexosaminidase from Penicillium oxalicum (1985), Agric. Biol. Chem., 49, 611-619.
[Ogawa 1983] Ogawa, Y.; Nakamura, R.; Sato, Y. Purification of beta-N-acetylhexosaminidase from egg white abd the microsomal and lysosomal fractions of hen oviduct (1983), Agric. Biol. Chem., 47, 2085-2089.
[Uda 1983] Uda, Y.; Itoh, T. Purification and characterization of beta-N-acetylhexosaminidase from the ascidian, Halocynthia roretzi (1983), J. Biochem., 93, 847-855.
[Kress 1982] Kress, B.C.; Hirani, S.; Freeze, H.H.; Little, L.; Miller, A.L. Mucolipidosis III beta-N-acetyl-D-hexosaminidase A. Purification and properties (1982), Biochem. J., 207, 421-428.
[Shigeta 1982] Shigeta, S.; Matsuda, A.; Oka, S. Purification and characterization of a beta-N-acetylhexosaminidase of sea-squirt (1982), J. Biochem., 92, 163-172.
[Ohtakara 1981] Ohtakara, A.; Yoshida, M.; Murakami, M.; Izumi, T. Purification and characterization of beta-N-acetylhexosaminidase from Pycnoporus cinnabarinus (1981), Agric. Biol. Chem., 45, 239-247.
[Farooqui 1980] Farooqui, A.A.; Srivastava, P.N. Isolation of beta-N-acetylhexosaminidase from rabbit semen and its role in fertilization (1980), Biochem. J., 191, 827-834.
[Potier 1979] Potier, M.; Teitelbaum, J.; Melancon, S.B.; Dallaire, L. Purification and some properties of liver and brain beta-N-acetyl-hexosaminidase S (1979), Biochim. Biophys. Acta, 566, 80-87.
[Eriquez 1979] Eriquez, L.A.; Pisano, M.A. Purification and characterization of an extracellular beta-N-acetylhexosaminidase from Paecilomyces persicinus (1979), J. Bacteriol., 137, 620-626.
[Mian 1979] Mian, N.; Herries, D.G.; Cowen, D.M.; Batte, E.A. The multiple forms and kinetic properties of the N-acetyl-beta-D-hexosaminidases from colonic tumours and mucosa of rats treated with 1,2-dimethylhydrazine (1979), Biochem. J., 177, 319-330.
[Calvo 1978] Calvo, P.; Reglero, A.; Cabezas, J.A. Purification and properties of beta-N-acetylhexosaminidase from the mollusc Helicella ericetorum Muller (1978), Biochem. J., 175, 743-750.
[Sarber 1978] Sarber, R.L.; Distler, J.J.; Jourdian, G.W. beta-N-Acetylhexosaminidase from bovine testes (1978), Methods Enzymol., 50, 520-523.
[Bouquelet 1978] Bouquelet, S.; Spik, G. Properties of four molecular forms of N-acetyl-beta-D-hexosaminidase isolated from germinating seeds of fenugreek (Trigonella foenum graecum) (1978), Eur. J. Biochem., 84, 551-559.
[Bouquelet 1976] Bouquelet, S.; Spik, G. Characterization and localization of four forms of N-acetyl-beta-D-hexosaminidase from fenugreek (Trigonella foenum graecum) germinated seeds (1976), FEBS Lett., 63, 95-101.
[Edwards 1975] Edwards, R.G.; Thomas, P.; Westwood, J.H. The purification and properties of a beta-N-acetylhexosaminidase from Trichomonas foetus (1975), Biochem. J., 151, 145-148.
[Pokorny 1975] Pokorny, M.; Glaudemans, P.J. Purification of N-acetyl beta-D-hexosaminidase from bull epididymis by affinity chromatography (1975), FEBS Lett., 50, 66-69.
[Dawson 1973] Dawson, G.; Propper, R.L.; Dorfman, A. Partial purification of beta-N-acetylhexosaminidase A by affinity chromatography (1973), Biochem. Biophys. Res. Commun., 54, 1102-1110.
[Li 1970] Li, S.C.; Li, Y.T. Studies on the glycosidases of jack bean meal, III. Crystallisation and properties of beta-N-acetylhexosaminidase (1970), J. Biol. Chem., 245, 5153-5160.
[Perez 1999a] Perez, L.F.; Ribeiro, H.M.; Casal, J.A.; Pinto, R.A.; Sa Miranda, M.C.; Tutor, J.C. Thermodynamic characterization of the mutated isoenzyme A of beta-N-acetylhexosaminidase in GM2-gangliosidosis B1 variant (1999), Clin. Chim. Acta, 285, 45-51.
[Del Pino 1999] Del Pino, F.B.; Brandelli, A.; Termignoni, C.; Gonzales, J.C.; Henriques, J.A.P.; Dewes, H. Purification and characterization of beta-N-acetylhexosaminidase from bovine tick Boophilus microplus (Ixodide) larvae (1999), Comp. Biochem. Physiol. B, 123, 193-200.
[Koga 1991] Koga, K.; Iwamoto, Y.; Sakamoto, H.; Hatano, K.; Sano, M.; Kato, I. Purification and characterization of beta-N-acetylhexosaminidase from Trichoderma harzianum (1991), Agric. Biol. Chem., 55, 2817-2823.
[Mark 1998] Mark, B.L.; Wasney, G.A.; Salo, T.J.S.; Khan, A.M.; Cao, Z.; Robbins, P.W.; James, M.N.G.; Triggs-Raine, B.L. Structural and functional characterization of Streptomyces plicatus beta-N-acetylhexosaminidase by comparative molecular modeling and site-directed mutagenesis (1998), J. Biol. Chem., 273, 19618-19624.
[Keyhani 1996] Keyhani, N.O.; Roseman, S. The chitin catabolic cascade in the marine bacterium Vibrio furnissii: Molecular cloning, isolation, and characterization of a periplasmic beta-N-acetylhexosaminidase (1996), J. Biol. Chem., 271, 33425-33432.
[Garcia-Alonso 1990] Garcia-Alonso, J.; Reglero, A.; Cabezas, J.A. Purification and properties of beta-N-acetylhexosaminidase A from pig brain (1990), Int. J. Biochem., 22, 645-651.
[Chang 1998] Chang, C.T.; Young, F.P.; Chang, M.H.; Sung, H.Y. Purification and properties of beta-N-acetylhexosaminidase from cabbage (1998), Biochem. Mol. Biol. Int., 45, 371-380.
[Hall 1992] Hall, J.C.; Kochins, J.G.; Perez, F.M. Purification and characterization of N-acetyl-beta-D-hexosaminidase in different anatomical regions of the adult rat epididymis (1992), Biochem. Int., 28, 613-620.
[Ribeiro 1991] Ribeiro, M.G.; Pinto, R.A.; Dos Santos, M.R.; Maia, M.; Sa Miranda, M.C. Biochemical characterization of beta-acetylhexosaminidase in different biological specimens from eleven patients with GM2-gangliosidosis B1 variant (1991), J. Inherit. Metab. Dis., 14, 715-720.
[Prence 1996] Prence, E.M.; Zalewski, I.; Natowicz, M.R. Unusual thermolability properties of beta-hexosaminidase: Studies of enzyme from cultured cells and clinical implications (1996), Am. J. Med. Genet., 65, 320-324.
[Perez 1999b] Perez, L.F.; Martinez, M.I.; Ribeiro, H.M.; Pinto, R.A.; Sa Miranda, M.C.; Tutor, J.C. Characterization of the isoenzyme profile of beta-N-acetylhexosaminidase in the urine of newborns (1999), Clin. Chem. Lab. Med., 37, 765-769.
[Geimba 1998] Geimba, M.P.; Riffel, A.; Brandelli, A. Purification and characterization of beta-N-acetylhexosaminidase from the phytopathogenic fungus Bipolaris sorokiniana (1998), J. Appl. Microbiol., 85, 708-714.
[Church 1992] Church, W.B.; Swenson, L.; James, M.N.G. Crystallization of human beta-N-acetylhexosaminidase B (1992), J. Mol. Biol., 227, 577-580.
[Miller 1993] Miller, A.L.; Norton, V.; Robertson, R.; Jenks, M.; Yeh, R.Y.; Wright, D. Light and heavy lysosomes: characterization of N-acetyl-beta-D-hexosaminidase isolatad from normal and I-cell disease lymphoblasts (1993), Glycobiology, 3, 313-318.
[Sakai 1993] Sakai, T.; Nakanishi, Y.; Kato, I. Purification and characterization of beta-N-acetyl-D-hexosaminidase from the mid-gut gland of scallop (Patinopecten yessoensis) (1993), Biosci. Biotechnol. Biochem., 57, 965-968.
[Sakai 1994] Sakai, K.; Narihara, M.; Kasama, Y.; Wakayama, M.; Moriguchi, M. Purification and characterization of thermostable beta-N-acetylhexosaminidase of Bacillus stearothermophilus CH-4 isolated from chitin-containing compost (1994), Appl. Environ. Microbiol., 60, 2911-2915.
[Koga 1996] Koga, D.; Hoshika, H.; Matsushita, M.; Tanaka, A.; Ide, A.; Kono, M. Purification and characterization of beta-N-acetylhexosaminidase from the liver of a prawn, Penaeus japonicus (1996), Biosci. Biotechnol. Biochem., 60, 194-199.
[Pocsi 1990a] Pocsi, I.; Kiss, L.; Nanasi, P. Studies on the N-acetyl-beta-D-hexosaminidase B from germinating Lupinus luteus L. seeds: I. Purification and characterization (1990), Biochim. Biophys. Acta, 1039, 110-118.
[Pocsi 1990b] Pocsi, I.; Kiss, L.; Zsoldos-Madi, V.; Pinter, I. Studies on the N-acetyl-beta-D-hexosaminidase B from germinating Lupinus luteus L. seeds: II. Mechanism and inhibition with some 2-acetamido-2-deoxyaldono(1-4)lactones (1990), Biochim. Biophys. Acta, 1039, 119-122.
[Den Tandt 1991] Den Tandt, W.R.; Scharpe, S. Characteristics of hexosaminidase A in homogenates of white blood cells using methylumbelliferyl-N-acetyl-beta-D-glucosaminide-6-sulphate as substrate (1991), Clin. Chim. Acta, 199, 231-236.
[Prence 1993] Prence, E.M.; Natowicz, M.R.; Zalewski, I. Unusual thermolability properties of leukocyte beta-hexosaminidase: Implications in screening for carriers of Tay-Sachs disease (1993), Clin. Chem., 39, 1811-1814.
[Mahuran 1990] Mahuran, D.J. Characterization of human placental beta-hexosaminidase I2: Proteolytic processing intermediates of hexosaminidase A (1990), J. Biol. Chem., 265, 6794-6799.
[Iwamoto 1987] Iwamoto, T.; Okiura, T.; Sasaki, T.; Inaoka, M. Kinds of glycosidase and properties of beta-N-acetylglucosaminidase bound to mycelia of Streptomyces sp. (1987), J. Ferment. Technol., 65, 593-596.
[Koga 1987] Koga, D.; Shimazaki, C.; Yamamoto, K.; Inoue, K.; Kimura, S.; Ide, A. beta-N-Acetyl-D-glucosaminidases from integument of the silkworm, Bombyx mori: Comparative biochemistry with the pupal alimentary canal enzyme (1987), Agric. Biol. Chem., 51, 1679-1681.
[Koga 1986] Koga, D.; Nakashima, M.; Matsukara, T.; Kimura, S.; Ide, A. Purification and properties of beta-N-acetyl-D-glucosaminidase from alimentary canal of the silkworm, Bombyx mori (1986), Agric. Biol. Chem., 50, 2357-2368.
[Cohen 1986] Cohen, R.J. beta-N-Acetylglucosaminidase from Phycomyces blakesleeanus (1986), Plant Sci., 43, 93-101.
[Kitchen 1985] Kitchen, B.J.; Masters, C.J. Purification and properties of bovine mammary gland N-acetyl-beta-D-glucosaminidase (1985), Biochim. Biophys. Acta, 831, 125-132.
[Bedi 1984] Bedi, G.S.; Shah, R.H.; Bahl, O.P. Studies on Turbatrix aceti beta-N-acetylglucosaminidase. 1.Purification and physicochemical characterization (1984), Arch. Biochem. Biophys., 233, 237-250.
[Devery 1984] Devery, R.; Collins, P.; Johnson, A.; Watson, G. Purification of pig gastric-mucosal N-acetyl-beta-D-glucosaminidase (1984), Biochem. Soc. Trans., 12, 460.
[Ceccarini 1983] Ceccarini, C.; D'Aniello, A.; Cacace, M.G.; Atkinson, P.H. Purification and characterization of a beta-N-acetylglucosaminidase from Octopus vulgaris. Determination of specificity by using 360-MHz 1H-NMR spectroscopy (1983), Eur. J. Biochem., 132, 469-476.
[Ishikawa 1983] Ishikawa, F.; Oishi, K.; Aida, K. Purification and immunological properties of chitin-binding hemagglutinin and beta-N-acetylglucosaminidase produced by Conidiobolus lamprauges (1983), Agric. Biol. Chem., 47, 149-151.
[Jones 1980] Jones, C.S.; Kosman, D.J. Purification, properties, kinetics, and mechanism of beta-N-acetylglucosaminidase from Aspergillus niger (1980), J. Biol. Chem., 255, 11861-11869.
[Khar 1977] Khar, A.; Anand, S.R. Studies on the glycosidases of semen. Purification and properties of beta-N-acetylglucosaminidase from bull sperm (1977), Biochim. Biophys. Acta, 483, 141-151.
[Jain 1977] Jain, R.S.; Binder, R.L.; Walz, C.; Buck, C.A.; Warren, L. Purification of beta-N-acetyl-D-glucosaminidase of the horseshoe crab by affinity chromatography (1977), J. Chromatogr., 136, 141-146.
[Kimura 1976] Kimura, S. Insect haemolymph exo-beta-N-acetylglucosaminidase from Bombyx mori (1976), Biochim. Biophys. Acta, 446, 399-406.
[Yem 1976] Yem, D.W.; Wu, H.C. Purification and properties of beta-N-acetylglucosaminidase from Escherichia coli (1976), J. Bacteriol., 125, 324-331.
[Dimond 1974] Dimond, R.L.; Loomis, W.F. Vegetative isozyme of N-acetylglucosaminidase in Dictyostelium discoideum (1974), J. Biol. Chem., 249, 5628-5632.
[Phizackerley 1974] Phizackerley, P.J.R.; Bannister, J.V. The characterization of N-acetylglucosaminidases from the limpet Patella vulgata L. (1974), Biochim. Biophys. Acta, 362, 129-135.
[Verpoorte 1974] Verpoorte, J.A. Isolation and characterization of the major beta-N-acetyl-D-glucosaminidase from human plasma (1974), Biochemistry, 13, 793-799.
[Berkeley 1973] Berkeley, R.C.W.; Brewer, S.J.; Ortiz, J.M.; Gillespie, J.B. An exo-beta-N-acetylglucosaminidase from Bacillus subtilis B. Characterization (1973), Biochim. Biophys. Acta, 309, 157-168.
[Ortiz 1972] Ortiz, J.M.; Gillespie, J.B.; Berkeley, R.C.W. An exo-beta-N-acetylglucosaminidase from Bacillus subtilis B. Extraction and purification (1972), Biochim. Biophys. Acta, 289, 174-186.
[Reyes 1973] Reyes, F.; Byrde, R.J. Partial purification and properties of a beta-N-acetylglucosaminidase from the fungus Sclerotina fructigena (1973), Biochem. J., 131, 381-388.
[Verpoorte 1972] Verpoorte, J.A. Purification of two beta-N-acetyl-D-glucosaminidases from beef spleen (1972), J. Biol. Chem., 247, 4787-4793.
[Stirling 1972] Stirling, J.L. Separation and characterization of N-acetyl-beta-glucosaminidases A and P from maternal serum (1972), Biochim. Biophys. Acta, 271, 154-162.
[Mitchell 1976] Mitchell, E.D.; Houston, C.W.; Latimer, S.B. Purification and properties of a beta-N-acteylaminoglucohydrolase from malted barley (1976), Phytochemistry, 15, 1869-1871.
[Trimble 1982] Trimble, R.B.; Tarentino, A.L.; Evans Aumick, G.; Maley, F. endo-beta-N-Acetylglucosaminidase L from Streptomyces plicatus (1982), Methods Enzymol., 83, 603-610.
[Jenkinson 1987] Jenkinson, H.F.; Shepherd, M.G. A mutant of Candida albicans deficient in beta-N-acetylglucosaminidase (chitobiase) (1987), J. Gen. Microbiol., 133, 2097-2106.
[Woollen 1961] Woollen, J.W.; Heymorth, R.; Walker, P.G. Studies on glucosaminidases. 3. Testicular N-acetyl-beta-D-glucosaminidase and N-acetyl-beta-D-galactosaminidase (1961), Biochem. J., 78, 111-116.
[Kurakake 2003] Kurakake, M.; Goto, T.; Ashiki, K.; Suenaga, Y.; Komaki, T. Synthesis of new glycosides by transglycosylation of N-acetylhexosaminidase from Serratia marcescens YS-1 (2003), J. Agric. Food Chem., 51, 1701-1705.
[Jin 2002] Jin, Y.L.; Jo, Y.Y.; Kim, K.Y.; Shim, J.H.; Kim, Y.W.; Park, R.D. Purification and characterization of beta-N-acetylhexosaminidase from rice seeds (2002), J. Biochem. Mol. Biol., 35, 313-319.
[Mark 2001] Mark, B.L.; Vocadlo, D.J.; Knapp, S.; Triggs-Raine, B.L.; Withers, S.G.; James, M.N. Crystallographic evidence for substrate-assisted catalysis in a bacterial beta-hexosaminidase (2001), J. Biol. Chem., 276, 10330-10337.
[Oikawa 2003] Oikawa, A.; Itoh, E.; Ishihara, A.; Iwamura, H. Purification and characterization of beta-N-acetylhexosaminidase from maize seedlings (2003), J. Plant Physiol., 160, 991-999.
[Mayer 2006] Mayer, C.; Vocadlo, D.J.; Mah, M.; Rupitz, K.; Stoll, D.; Warren, R.A.; Withers, S.G. Characterization of a beta-N-acetylhexosaminidase and a beta-N-acetylglucosaminidase/beta-glucosidase from Cellulomonas fimi (2006), FEBS J., 273, 2929-2941.
[Daimon 2007] Daimon, T.; Katsuma, S.; Kang, W.K.; Shimada, T. Functional characterization of chitinase from Cydia pomonella granulovirus (2007), Arch. Virol., 152, 1655-1664.
[Daimon 2006] Daimon, T.; Katsuma, S.; Kang, W.; Shimada, T. Comparative studies of Bombyx mori nucleopolyhedrovirus chitinase and its host ortholog, BmChi-h (2006), Biochem. Biophys. Res. Commun., 345, 825-833.
[Jablonowski 2007] Jablonowski, D.; Schaffrath, R. Zymocin, a composite chitinase and tRNase killer toxin from yeast (2007), Biochem. Soc. Trans., 35, 1533-1537.
[Ogata 2006] Ogata, M.; Zeng, X.; Usui, T.; Uzawa, H. Substrate specificity of N-acetylhexosaminidase from Aspergillus oryzae to artificial glycosyl acceptors having various substituents at the reducing ends (2006), Carbohydr. Res., 342, 23-30.
[Tropak 2007b] Tropak, M.B.; Mahuran, D. Lending a helping hand, screening chemical libraries for compounds that enhance beta-hexosaminidase A activity in GM2 gangliosidosis cells (2007), FEBS J., 274, 4951-4961.
[Rattanakit 2007] Rattanakit, N.; Yano, S.; Plikomol, A.; Wakayama, M.; Tachiki, T. Purification of Aspergillus sp. S1-13 chitinases and their role in saccharification of chitin in mash of solid-state culture with shellfish waste (2007), J. Biosci. Bioeng., 103, 535-541.
[Strasser 2007] Strasser, R.; Bondili, J.S.; Schoberer, J.; Svoboda, B.; Liebminger, E.; Gloessl, J.; Altmann, F.; Steinkellner, H.; Mach, L. Enzymatic properties and subcellular localization of Arabidopsis beta-N-acetylhexosaminidases (2007), Plant Physiol., 145, 5-16.
[Souza 2008] Souza, D.S.; Grossi-de-Sa, M.F.; Silva, L.P.; Franco, O.L.; Gomes-Junior, J.E.; Oliveira, G.R.; Rocha, T.L.; Magalhaes, C.P.; Marra, B.M.; Grossi-de-Sa, M.; Romano, E.; de Sa, C.M.; Kombrink, E.; Jimenez, A.V.; Abreu, L.R. Identification of a novel beta-N-acetylhexosaminidase (Pcb-NAHA1) from marine Zoanthid Palythoa caribaeorum (Cnidaria, Anthozoa, Zoanthidea) (2008), Protein Expr. Purif., 58, 61-69.
[Dudzik 2008] Dudzik, D.; Knas, M.; Gocal, M.; Borzym-Kluczyk, M.; Szajda, S.D.; Knas-Karaszewska, K.; Tomaszewski, J.; Zwierz, K. Activity of N-acetyl-beta-D-hexosaminidase (HEX) and its isoenzymes A and B in human milk during the first 3 months of breastfeeding (2008), Adv. Med. Sci., 53, 300-304.
[Lan 2008] Lan, X.; Zhang, X.; Kodaira, R.; Zhou, Z.; Shimosaka, M. Gene cloning, expression, and characterization of a second beta-N-acetylglucosaminidase from the chitinolytic bacterium Aeromonas hydrophila strain SUWA-9 (2008), Biosci. Biotechnol. Biochem., 72, 492-498.
[Yang 2008] Yang, Q.; Liu, T.; Liu, F.; Qu, M.; Qian, X. A novel beta-N-acetyl-D-hexosaminidase from the insect Ostrinia furnacalis (Guenee) (2008), FEBS J., 275, 5690-5702.
[Bradbury 2009] Bradbury, A.M.; Morrison, N.E.; Hwang, M.; Cox, N.R.; Baker, H.J.; Martin, D.R. Neurodegenerative lysosomal storage disease in European Burmese cats with hexosaminidase beta-subunit deficiency (2009), Mol. Genet. Metab., 97, 53-59.
[Gao 2001] Gao, Y.; Wells, L.; Comer, F.I.; Parker, G.J.; Hart, G.W. Dynamic O-glycosylation of nuclear and cytosolic proteins: cloning and characterization of a neutral, cytosolic beta-N-acetylglucosaminidase from human brain (2001), J. Biol. Chem., 276, 9838-9845.
[Macauley 2005] Macauley, M.S.; Whitworth, G.E.; Debowski, A.W.; Chin, D.; Vocadlo, D.J. O-GlcNAcase uses substrate-assisted catalysis: kinetic analysis and development of highly selective mechanism-inspired inhibitors (2005), J. Biol. Chem., 280, 25313-25322.
[Xie 2009a] Xie, J.; Chen, C.; Yan, Y.; Zhang, J.; Lin, J.; Wang, Q.; Zhou, H.; Chen, Q. Inactivation kinetics of beta-N-acetyl-D-glucosaminidase from green crab (Scylla serrata) in dioxane solution (2009), J. Biomol. Struct. Dyn., 26, 509-515.
[Xie 2009b] Xie, X.L.; Huang, Q.S.; Wang, Y.; Ke, C.H.; Chen, Q.X. Modification and modificatory kinetics of the active center of prawn beta-N-acetyl-D-glucosaminidase (2009), J. Biomol. Struct. Dyn., 26, 781-786.
[Choi 2009] Choi, K.H.; Seo, J.Y.; Park, K.M.; Park, C.S.; Cha, J. Characterization of glycosyl hydrolase family 3 beta-N-acetylglucosaminidases from Thermotoga maritima and Thermotoga neapolitana (2009), J. Biosci. Bioeng., 108, 455-459.
[Sumida 2009] Sumida, T.; Ishii, R.; Yanagisawa, T.; Yokoyama, S.; Ito, M. Molecular cloning and crystal structural analysis of a novel beta-N-acetylhexosaminidase from Paenibacillus sp. TS12 capable of degrading glycosphingolipids (2009), J. Mol. Biol., 392, 87-99.
[Lunetta 2010] Lunetta, J.M.; Johnson, S.M.; Pappagianis, D. Molecular cloning, characterization and expression analysis of two beta-N-acetylhexosaminidase homologs of Coccidioides posadasii (2010), Med. Mycol., 48, 744-756.
[Ryslava 2011] Ryslava, H.; Kalendova, A.; Doubnerova, V.; Skocdopol, P.; Kumar, V.; Kukacka, Z.; Pompach, P.; Vanek, O.; Slamova, K.; Bojarova, P.; Kulik, N.; Ettrich, R.; Kren, V.; Bezouska, K. Enzymatic characterization and molecular modeling of an evolutionarily interesting fungal beta-N-acetylhexosaminidase (2011), FEBS J., 278, 2469-2484.
[Slamova 2010] Slamova, K.; Gazak, R.; Bojarova, P.; Kulik, N.; Ettrich, R.; Pelantova, H.; Sedmera, P.; Kren, V. 4-Deoxy-substrates for beta-N-acetylhexosaminidases: how to make use of their loose specificity (2010), Glycobiology, 20, 1002-1009.
[Ferrara 2014] Ferrara, M.C.; Cobucci-Ponzano, B.; Carpentieri, A.; Henrissat, B.; Rossi, M.; Amoresano, A.; Moracci, M. The identification and molecular characterization of the first archaeal bifunctional exo-beta-glucosidase/N-acetyl-beta-glucosaminidase demonstrate that family GH116 is made of three functionally distinct subfamilies (2014), Biochim. Biophys. Acta, 1840, 367-377.
[Nguyen 2012] Nguyen, H.A.; Nguyen, T.H.; K?en, V.; Eijsink, V.G.; Haltrich, D.; Peterbauer, C.K. Heterologous expression and characterization of an N-acetyl-beta-D-hexosaminidase from Lactococcus lactis ssp. lactis IL1403 (2012), J. Agric. Food Chem., 60, 3275-3281.
[Alteen 2016] Alteen, M.G.; Oehler, V.; Nemcovicova, I.; Wilson, I.B.; Vocadlo, D.J.; Gloster, T.M. Mechanism of human nucleocytoplasmic hexosaminidase D (2016), Biochemistry, 55, 2735-2747 .
[Wang 2018] Wang, M.; Zhang, X.Y.; Guo, R.R.; Cai, Z.P.; Hu, X.C.; Chen, H.; Wei, S.; Voglmeir, J.; Liu, L. Cloning, purification and biochemical characterization of two beta-N-acetylhexosaminidases from the mucin-degrading gut bacterium Akkermansia muciniphila (2018), Carbohydr. Res., 457, 1-7 .
[Kurakake 2018] Kurakake, M.; Amai, Y.; Konishi, M.; Ikehira, K. Characteristics of an beta-N-acetylhexosaminidase from Bacillus sp. CH11, including its transglycosylation activity (2018), J. Food Sci., 83, 1208-1214 .
[Tropak 2015] Tropak, M.B.; Zhang, J.; Yonekawa, S.; Rigat, B.A.; Aulakh, V.S.; Smith, M.R.; Hwang, H.J.; Ciufolini, M.A.; Mahuran, D.J. Pyrimethamine derivatives insight into binding mechanism and improved enhancement of mutant beta-N-acetylhexosaminidase activity (2015), J. Med. Chem., 58, 4483-4493 .
[Wang 2023] Wang, Y.H.; Liu, W.; Cheng, J.; Li, R.J.; Wen, J.; Mysore, K.S.; Xie, Z.P.; Reinhardt, D.; Staehelin, C. An extracellular beta-N-acetylhexosaminidase of Medicago truncatula hydrolyzes chitooligosaccharides and is involved in arbuscular mycorrhizal symbiosis but not required for nodulation (2023), New Phytol., 239, 1954-1973.